Relations of Homo sapiens PRKD3 in HumanCyc, through Pathway Commons
Pathway Commons derived these pairs by rule from the database's reactions. Any PMIDs belong to those reactions, and may not test the pair.

PRKD3 catalyses a step that follows the step catalysed by OGA [PMID 11788610].